Chymotrypsin-like elastase family member 1 (gene CELA1, UniProt Q28153, BMDBP01315)

Organism: Bos taurus
Type: enzyme
EC: 3.4.21.36
General function: Involved in calcium ion binding
Specific function: Acts upon elastin.

Associated metabolites:
Calcium